Proposed pathway explaining some biochemical effects, induced in vitro by PBDEs, on cell cycle, antioxidant status, metabolism and proliferation
Sub-lethal Doses of Polybrominated Diphenyl Ethers, in Vitro, Promote Oxidative Stress and Modulate Molecular Markers Related to Cell Cycle, Antioxidant Balance and Cellular Energy Management. Simona Manuguerra, et al. Int J Environ Res Public Health. 2019 Feb;16(4):588. PMC6406823, Figure 6
